Organism: Homo sapiens

Regulation collected from pathway and interaction resources:
- E2F4 (Transcription factor E2F4) regulates transcription of [this gene product] [HTRIdb; PMID 17531812]

Target: SPDYE3
Identifier: A6NKU9
Protein name: Speedy protein E3